# KMT2E (lysine methyltransferase 2E (inactive))

Organism: Homo sapiens
Source: PhosphoSitePlus regulatory sites

Modified sites with a known effect (2):
- T440 O-GlcNAc: IHSIPKGtEITIAFD | domain SET | function: methylation; enzymatic activity, induced | process: cell differentiation, induced; transcription, induced | note: increases methylation at H3K4, induces retinoic acid-induced granulopoiesis | PMID 19377461
- T912 phosphorylation: PMDPSFAtPPRIKSD | function: intracellular localization | process: cell cycle regulation | PMID 20439461

Protein type: Cell cycle regulation; EC 2.1.1.43; METHYLTRANSFERASE; Methyltransferase; Methyltransferase, protein lysine; Transcription, coactivator/corepressor
UniProt: Q8IZD2
